Category: bestrophin
Organism: Homo sapiens
Source: Surfaceome, functional category of intercellular communication
Parent category: transporter

Members (2):
BEST2, BEST4